Peroxynitrite-mediated interference with the NFKB pathway
PEROXYNITRITE IS A POTENT INHIBITOR OF NF-κ B ACTIVATION TRIGGERED BY INFLAMMATORY STIMULI IN CARDIAC AND ENDOTHELIAL CELL LINES. Sandra Levrand, et al. J Biol Chem. ;280(41):34878-34887. PMC2225482, F9

A model for peroxynitrite-mediated interference with the NF-κB pathway. Immune stimuli activate the canonical NF-κB pathway, by inducing phosphorylation and activation of IKKβ, in a process regulated by IKKγ. In turn, IKKβ phosphorylates IκBα, leading to its proteasomal degradation. NF-κB dimers (mostly p50/p65) then translocate into the nucleus, bind to κB consensus sequences, and activate the transcription of target genes. In the presence of peroxynitrite, IKKβ phosphorylation is impaired, thereby blocking IKKβ activation and downstream signaling (as indicated by the (−) signs). At the same time, peroxynitrite activates the phosphorylation of IKKα, most probably via the phosphorylation and activation of the upstream kinase NIK. The cellular targets of IKKα in this model remain to be defined.

Automatic matches of the figure's words to Homo sapiens gene names (unchecked): IKBKB, CHUK, IKBKG, NFKBIE, TNF, IRF6, NFKB1, NFKBIA, IL1B
